Target: TAS2R38
Organism: Homo sapiens
Identifier: P59533
Protein name: Taste receptor type 2 member 38

Regulation collected from pathway and interaction resources:
1. Signalling regulators without a cited paper, each activates TAS2R38: IHH [KEGG]
2. Signalling regulators without a cited paper, each activates (majority of sources) or inhibits TAS2R38: SHH [Cui2007, KEGG, Wang]
3. E2F4 (Transcription factor E2F4) regulates transcription of TAS2R38 [HTRIdb; PMID 17531812]
4. Binding partners, no direction known: GLI1 [KEGG]; GLI3 [KEGG]; INO80B [KEGG]

Intercellular roles and location: cell surface, receptor, transmembrane